MNXR207041: reaction in the MetaNetX namespace

Reaction: PMF (MNXM01) [side 1] + Tryptophanyl-Tyrosyl-Glutamine (MNXM1560790) [side 1] = PMF (MNXM01) [side 2] + Tryptophanyl-Tyrosyl-Glutamine (MNXM1560790) [side 2]
Mass and charge balanced. Transport between compartments.
Compounds:
- PMF (MNXM01; mnx:PMF), H, charge 1, SMILES [H+]
- Tryptophanyl-Tyrosyl-Glutamine (MNXM1560790; vmhM:trptyrgln), C25H29N5O6, charge 0, SMILES [H]/N=C(/O)CCC(N=C(O)C(CC1=CC=C(O)C=C1)N=C(O)C(N)CC1=CNC2=CC=CC=C12)C(=O)O

The same reaction in each source database:
- VMH TRPTYRGLNt: h [extracellular] + Tryptophanyl-Tyrosyl-Glutamine [extracellular] => h [cytosol] + Tryptophanyl-Tyrosyl-Glutamine [cytosol]
